Type: chemical
Organism: Homo sapiens

Targets:
- [this chemical] up-regulates the activity of OPRK1 by chemical activation. PMID 9686407
- [this chemical] down-regulates the activity of OPRM1 by chemical inhibition. PMID 9686407

Regulator: Naloxone benzoylhydrazone
Identifier: CID:9601084